# WNT9B
Type: protein
Organism: Homo sapiens
Identifier: O14905
Protein name: Protein Wnt-9b

Curated causal relations that act on it:
1. SOSTDC1 (Sclerostin domain-containing protein 1) down-regulates the activity of WNT9B (indirect).
  Evidence (PMID 22829579; Mus musculus): Our laboratory identified an almost twofold upregulation of sclerostin domain-containing 1 (Sostdc1; also referred to as WISE, USAG-1, ectodin), a dual Bmp/Wnt inhibitor, in postnatal day (P)1 pancreata from transgenic mice misexpressing hepatocyte nuclear factor (Hnf)6 in islet endocrine cells.